TOMM20 (translocase of outer mitochondrial membrane 20 homolog (yeast))
Signalling relations curated in SPIKE. Organism: Homo sapiens.

- Upstream: MYC activates (+) TOMM20 by transcription regulation. MYC putative target genes [Zeller 2006, PMID 17093053]
- Interacts with: PPHLN1 (IP) [PMID 16169070]; HAP1 (IP) [PMID 16169070, 16713569]; CEP126 (Y2H) [PMID 16169070, 17145710]; PTN (IP) [PMID 16169070, 16713569]; FEZ1 (IP) [PMID 16169070]; VDAC1 (IP) [PMID 16189514]; TOMM22 (IP) [PMID 16189514]; DHFR (IP) [PMID 16189514]; APOA1 (IP) [PMID 16169070]; PINK1 [PMID 20153330]; BAG6 (IP) [PMID 16169070, 16713569]; CDC73 (IP) [PMID 16169070]